# H2-M1
Organism: Mus musculus

Receptors in cell-cell communication lists:
1. Cd8a (T-cell surface glycoprotein CD8 alpha chain): listed by CellChatDB v2; MHC-I signalling; cell-cell contact; KEGG: mmu04514
2. Cd8b1: listed by CellChatDB v2; MHC-I signalling; cell-cell contact; KEGG: mmu04514